type VI secretion system protein ImpF
KEGG ortholog K11897
Symbol: impF

Functional classification:
  KEGG Orthology (KO) > Brite Hierarchies > Protein families: signaling and cellular processes > Secretion system
  Secretion system > Type VI secretion system > Imp/Vas secretion system core components

Genes in model organisms:
  Pseudomonas aeruginosa PAO1: PA0087

Cross-references:
  COG: COG3518

References:
  Filloux A et al. The bacterial type VI secretion machine: yet another player for protein transport across membranes. Microbiology 154:1570-83 (2008) doi:10.1099/mic.0.2008/016840-0
  Coulthurst SJ. The Type VI secretion system - a widespread and versatile cell targeting system. Res Microbiol 164:640-54 (2013) doi:10.1016/j.resmic.2013.03.017
